A biochemical reaction

Equation
ATP + Agmatine + [tRNA(Ile2)]-cytidine34 + H2O <=> [tRNA(Ile2)]-2-agmatinylcytidine34 + AMP + 2 Orthophosphate

Compounds
- H2O (C00001, H2O)
- ATP (C00002, C10H16N5O13P3)
- Orthophosphate (C00009, H3PO4)
- AMP (C00020, C10H14N5O7P)
- Agmatine (C00179, C5H14N4)
- [tRNA(Ile2)]-cytidine34 (C19722, C9H14N3O8P(C5H8O6PR)n(C5H8O6PR)n)
- [tRNA(Ile2)]-2-agmatinylcytidine34 (C20580, C14H26N7O7P(C5H8O6PR)n(C5H8O6PR)n)

Substrate-product pairs
- Agmatine / [tRNA(Ile2)]-2-agmatinylcytidine34 (RC01421)
- [tRNA(Ile2)]-cytidine34 / [tRNA(Ile2)]-2-agmatinylcytidine34 (RC03167)

Name of this reaction: agmatine:[tRNA(Ile2)]-cytidine34 ligase
KEGG reaction R10496

Enzymes
- tRNAIle2-agmatinylcytidine synthase (EC 6.3.4.22)

Cross-references
- RHEA: 43611
